Pathway figure: Hypothetical model for adenoviral regulation of stress-induced EGFR signaling through NFKB
Paper: New Insights to Adenovirus-Directed Innate Immunity in Respiratory Epithelial Cells. Cathleen R. Carlin. Microorganisms. 2019 Aug;7(8):216. PMC6723309, Figure 2
Candidate Homo sapiens genes, from OCR of the figure and alias matching: EGFR, TSG101, PIN1, RILP

Caption: Hypothetical model for adenoviral regulation of stress-induced EGFR signaling through NFκB. We hypothesize that viral cell entry activates two host cell pathways converging on NFκB. Capsid binding to αV integrins induces PI3K/Akt, which activates a canonical NFκB signaling pathway by promoting degradation of inhibitory IκB proteins and also unmasks a Pin1 substrate in NFκB-p65 (1); and viral cell entry elicits clathrin-mediated EGFR uptake to a stable subset of non-degradative MVBs (multivesicular body endosomes) downstream of p38-MAPK signaling (2). Similar to other cellular stresses, we hypothesize that EGFRs cycle between ILVs and limiting membranes under regulation of ESCRT proteins Hrs, Tsg101, and Alix (3). We have shown that stress-activated EGFRs (EGF receptors) (red highlights) facilitate phosphorylation of the Pin1 NFκB-p65 substrate prior to its nuclear translocation (4), which is known to subsequently block nuclear export of IκB/NFκB complexes (5). E3-RIDα is produced 3 to 4 hours post-infection (6). Our published data support a working model that E3-RIDα antagonizes EGFR stress signaling from MVB limiting membranes (7); and promotes lysosomal degradation (8), by mechanisms involving host cell proteins Alix and Rab-interacting lysosomal protein (RILP).
